Olfr15 (MGI:MGI:106182)
Organism: Mus musculus
Type: Gene Ontology causal activity model

Annotated activities:
- Or2c1 acts causally upstream of or within sensory perception of smell [PMID 14611657]
- Or2c1 acts causally upstream of or within G protein-coupled receptor signaling pathway [PMID 14611657]
- Or2c1 has olfactory receptor activity [PMID 14611657]
Other statements:
- Or2c1 (located in cell cortex (part of nasal cavity; part of neuron)) [PMID 16805845]
- Or2c1 (located in membrane) [PMID 14611657]